2-aminoethoxydiphenyl borate
Cavia porcellus, Comparative Toxicogenomics Database, MeSH C109986

Interactions in context:
- 2-aminoethoxydiphenyl borate inhibits the reaction [TAC1 protein results in increased secretion of Adenosine Triphosphate] (PMID 20736509)
